SynGO synapse annotation of Vap33
Organism: Drosophila melanogaster
Type: Gene Ontology causal activity model
Rationale: DVAP-33A, is localized to neuromuscular junctions where it localises to both the pre- and postsynaptic compartments of the NMJ. Immunogold Labeling Reveals Membrane and Microtubular Association of DVAP-33A. DVAP-33A Associates with Microtubules In Vitro. Loss of DVAP-33A Causes Fewer but Larger Boutons at NMJs. Mutations in DVAP-33A Affect the Synaptic Microtubule Cytoskeleton.. Experimental description: All experiments conducted in Drosphila.
Gene products: Vap33

Annotated activities:
1. activity of Vap33 [confocal microscopy, electron microscopy, immunodetection assay: PMID 12160747]
   occurs in: presynaptic cytoskeleton (part of neuromuscular junction) [PMID 12160747]